Pathway figure: Schematic presentation of mTOR modulation pathways
Paper: Exercise, mTOR Activation, and Potential Impacts on the Liver in Rodents. Giuliano Moreto Onaka, et al. Biology (Basel). 2024 Jun;13(6). PMC11201249, F2
Candidate Homo sapiens genes, from OCR of the figure and alias matching: PDK1, TSC1, TSC2, MTOR, NPRL3, DEPDC5, NPRL2

Caption: Schematic presentation of mTOR modulation pathways. Three primary signaling pathways are known to converge to modulate the action of the mTOR peptide. Depending on metabolic, hormonal, and nutritional conditions, crosstalk mechanisms supported by these pathways regulate mTOR stimulation and activity. (I) Growth factor signaling pathway: IRS 1/2, subtypes 1/2 of Insulin Receptor Substrate; PI3K, Phosphoinositide-3-Kinase; PDK1, Phosphoinositide-Dependent Protein Kinase-1; (II) ATP/energy sensitive signaling pathway: AMPK, Activated Protein Kinase by Adenosine Monophosphate; TSC1, Tuberous Sclerosis Complex-1; TSC2, Tuberous Sclerosis Complex-2; and (III) Amino Acid-Sensitive Signaling Pathway: GATOR 1, Rags-Related GAP Complex; DEPDC5, DEP protein, containing domain 5; NPRL2, Nitrogen Permease Regulatory protein type 2; NPRL3, Nitrogen Permease Regulatory protein type 3. Illustration adapted from previous studies [73,74,75]; for more complete details, see Han and Wang (2018) [73], Ma and Blenis (2009) [74], and Crino (2016) [75]
